Caption: Insulin signaling cascades regulate GLUT4 trafficking by intracellular itinerary. (a) PI3K-mediated insulin signaling pathway: Being active by insulin binding, this pathway leads to the involvement and phosphorylation of IRS adaptor proteins. Tyrosine phosphorylated IRS proteins bind with PI3K. The interaction of IRS proteins and PI3K consequences in the activation of PI3K and this catalyzes the successive synthesis of PIP3 from PIP2 at the plasma membrane. PIP3 in turn acts as a docking site for several pleckstrin homology (PH) domain-containing Serine/threonine kinases that are implicated in glucose uptake, including phosphoinositide-dependent kinase 1 (PDK1) and AKT. Through dual serine/threonine phosphorylation, PDK1 and mammalian target of rapamycin 2 (mTORC2) activate AKT. AKT then stimulates the small GTPases, AS160 and the RAL-GAP complex (RGC) which are involved in GLUT4 vesicle translocation, directed to the plasma membrane. (b) APS-dependent insulin signaling pathway: Insulin binding also initiates an APS-dependent insulin signaling cascades by recruiting and tyrosine phosphorylation of the adaptor protein APS. Upon IR phosphorylation, APS recruits a complex that includes c-CBL (protein encoded by CBL gene) and catabolite activator protein (CAP). This causes insulin receptor-catalyzed tyrosine phosphorylation of c-CBL. Phosphorylated c-CBL then activates the adaptor protein CRK, which is in intricate with C3G which is a guanine nucleotide exchange factor (GEF). C3G in turn activates TC10 which is originated in lipid rafts in the plasma membrane. Active TC10 (a member of small GTP-binding proteins) regulates GLUT4 vesicle exocytosis by interacting with several effector proteins. One TC10 binding protein, CIP4, recruits a stable complex with the RAB GEF GAPEX5. This regulates GLUT4 vesicles retention and translocation. Another EXO70 (a subunit of exorcist complex), TC10 effector protein and a subunit of the exocyst tethering complex, has been implicated in GLUT4 vesicle targeting.
Paper: Action of Phytochemicals on Insulin Signaling Pathways Accelerating Glucose Transporter (GLUT4) Protein Translocation. Abu Sadat Md Sayem, et al. Molecules. 2018 Feb;23(2):258. PMC6017132, F4
Pathway figure: Insulin signaling cascades regulate GLUT4 trafficking
